EC 3.4.21.107: peptidase Do (BRENDA) (part 1 of 5)
Reaction: acts on substrates that are at least partially unfolded. The cleavage site P1 residue is normally between a pair of hydrophobic residues, such as Val-/-Val
Synonyms: bacterial PQC factor, BB_0104, BCAL2829, CD630_32840, Deg1, DEG2, DEG5, DEG7, DEG8, DegP, DegP protease, DegP/HtrA, DegQ, DegS, Do, Do protease, HhoA, HhoB, high temperature requirement A, high temperature requirement A protease, high temperature requirement A1, high temperature requirement factor A, high-temperature requirement A, high-temperature requirement A protease, high-temperature requirement A-1, high-temperature requirement A1, high-temperature requirement A1 protease, high-temperature requirement factor A, HtrA, HtrA (DegP) protease, HtrA heat shock protease, HtrA protease, HTRA serine peptidase 1, HtrA-like protease, HtrA/DegP, HtrA1, HtrA2, HtrA3, HTRA4, MAL8P1.126, More, MucD, Nma111p, Omi/HtrA protease orthologue Ynm3p, protease do, protease Do-like 5, protease Do-like 8, PRSS11, S01.273, serine protease, serine protease HtrA, serine protease HtrA1, YNL123w

Protein in Escherichia coli: studied in [Swamy 1983, Skorko-Glonek 2003, Skorko-Glonek 1995a, Strauch 1989, Lipinska 1990, Kolmar 1996, Jones 2002, Skorko-Glonek 1995b, Skorko-Glonek 1997, Spiers 2002, Kim 1999, Clausen 2002, Laskowska 1996, Pallen 1997, Sassoon 1999, Brøndsted 2005, Zhang 2004, Forns 2005, Sebert 2005, Gupta 2004, Meltzer 2008, Skorko-Glonek 2008, Jiang 2008, Hauske 2009, Ono 2009]; studied in [Meltzer 2009, Clausen 2011, Iwanczyk 2011, Ge 2014]; K12 [Cavard 1995]; degP (P0C0V0) [Krojer 2002, Day 2002, Krojer 2008, Shen 2009, Figaj 2014]; strains DH1 and JC7623 (recBc, sbcB) [Seol 1991]; strain K38 (pGP1-2) [Sobiecka-Szkatula 2010]; degP (P0C0V0) (strain K-38 (pGP1-2)) [Sobiecka-Szkatula 2009]; degP (B7UIK8) [Hoy 2012]; degS (P0AEE3) [deRegt 2015]
Natural substrates and products in Escherichia coli: involved in the degradation of damaged proteins [Swamy 1983, Skorko-Glonek 2003, Cavard 1995, Strauch 1989, Lipinska 1990, Jones 2002, Spiers 2002, Krojer 2002, Day 2002]; Protein + H2O -> ? [Swamy 1983, Skorko-Glonek 2003, Cavard 1995, Skorko-Glonek 1995a, Strauch 1989, Lipinska 1990, Kolmar 1996, Jones 2002, Skorko-Glonek 1995b, Skorko-Glonek 1997, Spiers 2002, Kim 1999, Clausen 2002, Laskowska 1996, Pallen 1997, Sassoon 1999, Krojer 2002, Day 2002]; involved in the degradation of damaged proteins, enzyme is indispensable for bacterial survival at elevated temperatures [Skorko-Glonek 1995a]; involved in the degradation of denatured and unfolded proteins [Kolmar 1996]; involved in the degradation of damaged proteins, enzyme is indispensable for bacterial survival at temperatures above 42°C [Skorko-Glonek 1995b, Skorko-Glonek 1997]; involved in the degradation of unfolded proteins [Kim 1999]; involved in the degradation of damaged proteins, switches from chaperone to protease function in a temperature-dependent manner [Clausen 2002]; involved in the degradation of damaged proteins, participate in removal of aggregated proteins [Laskowska 1996]; involved in the degradation of misfolded proteins [Pallen 1997]; heat shock serine protease that degrades misfolded proteins at high temperatures [Sassoon 1999]; allosteric activation of DegP by stress signals during bacterial protein quality control, regulation mechanism, pathway scheme, overview [Meltzer 2008]; LamB + H2O -> ? (DegP functions as a geniune chaperone) [Krojer 2008]; outer membrane protein A + H2O -> ? (in contrast to misfolded model substrates, which are degraded within a few min, the co-purified outer-membrane proteins are stable. Even in the presence of externally applied proteases, the bound outer-membrane proteins are almost entirely resistant to proteolytic degradation. DegP functions as a geniune chaperone) [Krojer 2008]; outer membrane protein C + H2O -> ? (in contrast to misfolded model substrates, which are degraded within a few min, the co-purified outer-membrane proteins are stable. Even in the presence of externally applied proteases, the bound outer-membrane proteins are almost entirely resistant to proteolytic degradation. DegP functions as a geniune chaperone) [Krojer 2008]; outer membrane protein F + H2O -> ? (in contrast to misfolded model substrates, which are degraded within a few min, the co-purified outer-membrane proteins are stable. Even in the presence of externally applied proteases, the bound outer-membrane proteins are almost entirely resistant to proteolytic degradation. DegP functions as a geniune chaperone) [Krojer 2008]
Natural substrates and products in Escherichia coli: when unfolded proteins bind to CpxP, DegP efficiently degrades this protein complex [Meltzer 2009]; reaction centre protein D1 + H2O -> ? (substrate of isoform DEG1) [Clausen 2011]; reaction centre protein D2 + H2O -> ? (substrate of isoforms DEG1, DEG5, DEG7 and DEG8) [Clausen 2011]; FkpA + H2O -> ? (periplasmic peptidyl-prolyl cistrans isomerase, chaperone) [Ge 2014]; MalE + H2O -> ? (periplasmic maltose-binding protein) [Ge 2014]; identification of beta-barrel outer membrane proteins, OMPs, as major natural substrates by photo-crosslinking using non-natural amino acid DiZPK, 3-(3-methyl-3H-diazirine-3-yl)-propaminocarbonyl-Nepsilon-L-lysine, as the photo-crosslinker. Isoform DegP primarily functions as a protease, at both low and high temperatures, to eliminate unfolded outer membrane proteins, with hardly any appreciable chaperone activity in cells. The toxic and cell membrane-damaging misfolded outer membrane proteins would accumulate in DegP-lacking cells cultured under heat shock conditions [Ge 2014]; OmpA + H2O -> ? (outer membrane porin protein) [Ge 2014]; OmpC + H2O -> ? (outer membrane porin protein) [Ge 2014]; OmpF + H2O -> ? (outer membrane porin protein) [Ge 2014]; OmpW + H2O -> ? (outer membrane porin protein) [Ge 2014]; OmpX + H2O -> ? (outer membrane porin protein) [Ge 2014]
Substrates and products in Escherichia coli: Bovine serum albumin + H2O -> ? (denatured) [Swamy 1983]; casein + H2O -> ? [Swamy 1983, Sassoon 1999]; Globin + H2O -> ? [Swamy 1983]; no substrates are: native bovine serum albumin, insulin, growth hormone or a variety of commonly used peptide substrates [Swamy 1983]; beta-casein + H2O -> ? [Skorko-Glonek 2003, Skorko-Glonek 1995a, Skorko-Glonek 1995b, Skorko-Glonek 1997, Laskowska 1996, Pallen 1997, Jiang 2008, Sobiecka-Szkatula 2010, Sobiecka-Szkatula 2009, Iwanczyk 2011, Figaj 2014]; Lysozyme + H2O -> ? (can only be digested in the presence of reducing agents) [Skorko-Glonek 2003]; colicin A lysis protein + H2O -> ? (i.e. pCal, hydrolyses the acylated precursor form, cleaves at two sites near the C-terminal end to give two truncated proteins which are matured into two truncated Cals) [Cavard 1995]; alpha-casein + H2O -> ? (weaker substrate than beta-casein) [Lipinska 1990]; beta-casein + H2O -> ? (better substrate than alpha-casein) [Lipinska 1990]; no substrates are: bovine serum albumin, ovalbumin, globin, insulin and other peptides that are routinely used as protease substrates [Lipinska 1990]; Protein + H2O -> ? (cleaves model substrates at discrete Val/Xaa or Ile/Xaa sites) [Kolmar 1996]; casein + H2O -> ? (major pilin subunit of the Pap pilus) [Jones 2002]; HYTAVVKKSSAV + H2O -> ? (model substrate) [Jones 2002]; PapA + H2O -> ? (major pilin subunit of the Pap pilus) [Jones 2002]; Protein + H2O -> ? (cleaves between paired valine residues) [Jones 2002]; Protein + H2O -> ? (enzyme recognizes an ssrA-encoded peptide tag which is tagged to misfolded proteins or protein fragments) [Spiers 2002]; alpha-lactalbumin + H2O -> ? (acts on the fully unfolded protein but not on the native form) [Kim 1999]; casein + H2O -> ? (partially unfolded casein) [Kim 1999]; citrate synthase + H2O -> ? (acts on the thermally unfolded synthase but not on the native form) [Kim 1999]; insulin beta-chain + H2O -> ? (oxidized beta-chain which is fully unfolded) [Kim 1999]; malate dehydrogenase + H2O -> ? (acts on the thermally unfolded protein but not on the native form) [Kim 1999]; beta-casein + H2O -> ? (cleaves beta-casein yielding several polypeptide fragments) [Clausen 2002]; acts on substrates that are at least partially unfolded, does not cleave stably folded proteins, acts as a general chaperone forming stable complexes with several misfolded proteins [Clausen 2002]; Protein + H2O -> ? (cleaves preferably at hydrophobic side chains at the P1 position) [Clausen 2002]
Substrates and products in Escherichia coli: Protein + H2O -> ? (denatured proteins aggregate to form a distinct S fraction, one third of the isolated S fraction is converted to trichloroacetic acid-soluble products) [Laskowska 1996]; Arc repressor + H2O -> ? [Pallen 1997]; colicin A lysis protein precursor + H2O -> ? [Pallen 1997]; IciA protein + H2O -> ? (inhibitor of DNA replication initiation) [Pallen 1997]; lambda repressor + H2O -> ? (N-terminal domain) [Pallen 1997]; Protein + H2O -> ? (denatured proteins aggregate to form a distinct S fraction, one third of the isolated S fraction is converted to trichloroacetic acid-soluble products, enzyme has a preference for valine or isoleucine as the residue preceding the cleavage site) [Pallen 1997]; beta-casein + H2O -> ? (nonphysiological substrate of DegP) [Gupta 2004]; unable to cleave inhibitor of apoptosis protein [Gupta 2004]; RseA + H2O -> ? (physiological substrate of DegP) [Gupta 2004]; reduced alkaline phosphatase + H2O -> ? [Skorko-Glonek 2008]; Lysozyme + H2O -> ? [Jiang 2008]; DPMFKLV-4-nitroanilide + H2O -> DPMFKLV + 4-nitroaniline [Hauske 2009]; almost no activity towards SDAEFRHDSGYEV-4-nitroanilide, SDAEFRHDSGYEV-4-nitroanilide, SGRVVPGYGHA-4-nitroanilide, SPLPEGV-4-nitroanilide , GLATGNVSTAELQDATPA-4-nitroanilide, KGKNSGSGATPV-4-nitroanilide, KGASVPGAGLV-4-nitroanilide, SPAKGGEEPLPEGV-4-nitroanilide, and benzoyl-L-Arg-4-nitroanilide [Hauske 2009]; PMMGKASPV-4-nitroanilide + H2O -> PMMGKASPV + 4-nitroaniline [Hauske 2009]; PVFNTLPMMGKASPV-4-nitroanilide + H2O -> PVFNTLPMMGKASPV + 4-nitroaniline [Hauske 2009]; SPMFKGV-4-nitroanilide + H2O -> SPMFKGV + 4-nitroaniline [Hauske 2009]; VFNTLPMMGKASPV-4-nitroanilide + H2O -> VFNTLPMMGKASPV + 4-nitroaniline [Hauske 2009]; alpha-casein + H2O -> ? [Iwanczyk 2011]; malate dehydrogenase + H2O -> ? [Iwanczyk 2011]; FkpA + H2O -> ? (periplasmic peptidyl-prolyl cis-trans isomerase, chaperone) [Ge 2014]; E-cadherin + H2O -> ? (enzyme cleaves E-cadherin on host cells) [Hoy 2012]
Cofactors in Escherichia coli: largely indpependent of cofactors such as ATP [Clausen 2002]
Metals and ions in Escherichia coli: CaCl2 (stimulates at 5 mM) [Jones 2002]; MgCl2 (stimulates at 5 mM) [Jones 2002]; MnCl2 (stimulates at 5 mM) [Jones 2002]; largely independent of divalent cations [Clausen 2002]; Mg2+ (stimulates at 10 mM) [Laskowska 1996]; Mg2+ [Pallen 1997]
Activators (+) in Escherichia coli: phosphatidylglycerol (activates at 37-45°C) [Skorko-Glonek 1997]; largely indpependent of activating compounds such as reducing agents [Clausen 2002]; low osmolarity conditions result in HtrA repression together with the nucleoid associated proteins H-NS and HhA [Forns 2005]; 15 residue presenilin-1 peptide (activation) [Gupta 2004]; no activation by 3 residue presenelin-1 peptide [Gupta 2004]; OMP C-terminal tripeptide YYF-COOH (activation less efficient as compared to 15 residue presenilin-1 peptide) [Gupta 2004]; DKVLVVWAGQQ (MalS-derived peptide sequence) [Meltzer 2008]; DNRNGNVYDF [Meltzer 2008]; DNRNGNVYFF (thermodynamic binding affinities of the peptide) [Meltzer 2008]; DNRNGNVYGF [Meltzer 2008]; DNRNGNVYIF [Meltzer 2008]; DNRNGNVYKF [Meltzer 2008]; DNRNGNVYLF (thermodynamic binding affinities of the peptide) [Meltzer 2008]; DNRNGNVYQF [Meltzer 2008]; DNRNGNVYSF [Meltzer 2008]; DNRNGNVYWF [Meltzer 2008]; DNRNGNVYYF [Meltzer 2008]; IVALGLVYQF (OmpC-derived peptide sequence) [Meltzer 2008]; allosteric activation of DegP by stress signals during bacterial protein quality control, DegP activation is based on an interaction of the activating peptide with PDZ domains [Meltzer 2008]; YTMKAAGLGK (PhoA-derived peptide sequence) [Meltzer 2008]; Tyr-Tyr-Phe tripeptide stimulates activity [deRegt 2015]
Inhibitors (-) in Escherichia coli: diisopropyl fluorophosphate (binds covalently to the enzyme) [Swamy 1983]; diisopropylfluorophosphate (efficient inhibitor) [Lipinska 1990]; EDTA (inhibits at 10 mM) [Jones 2002]; diisopropyl fluorophosphates [Skorko-Glonek 1995b]; cardiolipin [Skorko-Glonek 1997]; phosphatidylglycerol (inhibits activity at 50-55°C) [Skorko-Glonek 1997]; diisopropylfluorophosphate [Clausen 2002]; DnaJ (chaperone protein) [Laskowska 1996]; not inhibited by SGRVVPGYGHA-chloromethylketone and IWNTLNSGRVVPGTGHA-chloromethylketone [Hauske 2009]; PMMGKASPV-chloromethylketone (49% residual activity at 0.5 mM) [Hauske 2009]; PVFNTLPMMGKASPV-chloromethylketone (63% residual activity at 0.5 mM) [Hauske 2009]; SPMFKGV-chloromethylketone (3% residual activity at 0.5 mM) [Hauske 2009]; VFNTLPMMGKASPV-chloromethylketone (57% residual activity at 0.5 mM) [Hauske 2009]
Specific activity in Escherichia coli: DegP protease exhibits a concentration effect: an 8fold increase in the concentration of DegP results in an 2.4fold increase in the specific protease activity [Jiang 2008]; 0.001 µmol/min/mg (using PMMGKASPV-4-nitroanilide as substrate, in 50 mM NaH2PO4, pH 8.0, temperature not specified in the publication) [Hauske 2009]; 0.018 µmol/min/mg (using PVFNTLPMMGKASPV-4-nitroanilide as substrate, in 50 mM NaH2PO4, pH 8.0, temperature not specified in the publication) [Hauske 2009]; 0.018 µmol/min/mg (using SPMFKGV-4-nitroanilide as substrate, in 50 mM NaH2PO4, pH 8.0, temperature not specified in the publication) [Hauske 2009]; 0.032 µmol/min/mg (using VFNTLPMMGKASPV-4-nitroanilide as substrate, in 50 mM NaH2PO4, pH 8.0, temperature not specified in the publication) [Hauske 2009]; 0.473 µmol/min/mg (using DPMFKLV-4-nitroanilide as substrate, in 50 mM NaH2PO4, pH 8.0, temperature not specified in the publication) [Hauske 2009]
Function in Escherichia coli: physiological function (the chaperone activity but not the protease activity of DegP is required for growth of ssrA-deficient cells at high themperature) [Ono 2009]; physiological function (DegP can act as a chaperone and a protease at the same time. Deg P is a key player in extracytoplasmic protein quality control and exhibits features of a protective factor during protein folding stress. As a chaperone, DegP refolds periplasmic amylase MalS and the artificial substrate citrate synthase) [Meltzer 2009]; physiological function (HtrA acts as chaperone and protease. DEG1 interacts with the reaction centre protein D2 and assists in the assembly of photosystem II) [Clausen 2011]
Expression in Escherichia coli: up-regulated (RpoE is released from the membrane to function as a sigma factor that induces degP expression. On the protein level, DegP activity is upregulated by C-termini of omps as well as misfolded periplasmic proteins) [Meltzer 2009]
Localisation in Escherichia coli: cytoplasm [Swamy 1983]; periplasm [Kolmar 1996, Kim 1999, Clausen 2002, Pallen 1997, Sassoon 1999, Forns 2005, Ono 2009, Iwanczyk 2011, Figaj 2014]; inner membrane (periplasmatic side of the membrane) [Skorko-Glonek 1995b]; inner membrane (periplasmic side of the inner membrane) [Pallen 1997]; membrane (bowl-shaped DegP assemblies on membranes have higher proteolytic activity but lower chaperone-Like activity) [Shen 2009]; cell envelope [Clausen 2011]; membrane (membrane-associated) [Hoy 2012]
Post-translational modification in Escherichia coli: proteolytic modification (enzyme is derived by cleavage of the first 26 amino acids of the pre-HtrA precursor polypeptide) [Lipinska 1990]
Variants in Escherichia coli: C57S/C69S (mutant enzyme is less stable, in contrast to wild-type enzyme the mutant protein is autocleaved even without reducing agents) [Skorko-Glonek 2003]; S210A (proteolytically inactive) [Skorko-Glonek 2003, Krojer 2002]; H105R (loss of protease activity, no change in secondary structure) [Skorko-Glonek 1995a, Skorko-Glonek 1995b, Pallen 1997]; S210A (loss of protease activity, no change in secondary structure) [Skorko-Glonek 1995a, Skorko-Glonek 1995b, Pallen 1997]; K455A (proteolytically inactive) [Spiers 2002]; S210A (no proteolytic activity) [Sassoon 1999]; Escherichia coli HtrA mutant [Brøndsted 2005]; disruption of the ptd gende to obtain lack of activity of protease Do, mutant with prolonged lag period, reduced ability to degrade cell proteins and unable to survive at high temperatures [Seol 1991]; degP null mutant strain CLC198 [Zhang 2004]; C57A/C69A (mutant represents a completely reduced HtrA being unable to form the intramolecular S-S bond. Mutant very efficiently degrades alkaline phosphatase at 20°C which is very pronounced compared to wild-type. Thus, the reduction of HtrAs disulfide bridge may facilitate the activation of the protease) [Skorko-Glonek 2008]; a htrAdsbA double-mutant, lacking the functional htrA gene and the functional DsbA/DsbB oxidoreductase system shows a dramatically inhibited growth rate in the presence of 7 mM DTT when compared to mutant strain dsbA containing a single mutation in the DsbA/DsbB oxidoreductase system, indicating that htrA gene is important for survival of the dsbA mutant in the reducing environment [Skorko-Glonek 2008]; S210A (mutant S210A, lacking proteolytic activity but retaining chaperone activity is overexpressed in mutant strain htrAdsbA, lacking the functional htrA gene and the functional DsbA/DsbB oxidoreductase system, which: the presence of mutant S210A increases the survival rate of the htrAdsbA double-mutant bacteria. Thus, the proteolytic activity of HtrA seems to play an important role in bacterial cells even at low temperatures (30°C), at which the chaperone function is proposed as being dominant) [Skorko-Glonek 2008]; K305A/K379A/K381A/K416A (to monitor directly the influence of the PDZ domains on lipid binding, mutants in which the surface-exposed lysine residues are replaced by alanine: Dose-response experiments reveal that the lipid affinity of the DegP 24-mer mutant is significantly decreased. Thus DegP could function as a periplasmic macropore, allowing the protected diffusion of outer-membrane protein precursors from the inner membrane to the outer membrane) [Krojer 2008]
Variants in Escherichia coli: K379E/K381E/K416E (to monitor directly the influence of the PDZ domains on lipid binding, mutants in which the surface-exposed lysine residues are replaced by glutamate alanine: Dose-response experiments reveal that the lipid affinity of the DegP 24-mer mutant is almost entirely impaired. Thus DegP could function as a periplasmic macropore, allowing the protected diffusion of outer-membrane protein precursors from the inner membrane to the outer membrane) [Krojer 2008]; in degP-null mutant strains the levels of outer-membrane protein A, outer-membrane protein F and to smaller extent also outer-membrane protein C are decreased, indicating an active role of DegP in the outer-membrane protein biogenesis [Krojer 2008]; DELTA360-448 (mutant lacking the PDZ2 domain. Results of gel filtration reveal that the removal of the whole PDZ2 domain, results in the formation of only trimers that form neither the hexamers nor the 12- or 24-mers. Such a mutant trimeric form of DegP exhibits both chaperone-like and protease activities at a level comparable to that of the wild-type protein. Mutant shows no concentration effect compared to wild-type) [Jiang 2008]; DELTA440-448 (the removal of the beta26 strand on the C terminus of the PDZ2 domain (residues 440-448), which is shown to directly interact with the neighboring PDZ1 domain, does not disrupt the formation of DegP hexamers but prevents their conversion to the 12- or 24-mers. Mutant protein exhibits significantly lower chaperone-like and protease activity, suggesting an inhibitory role of the PDZ2 domain for DegP to exhibit chaperone and protease activities. Mutant shows no concentration effect compared to wild-type) [Jiang 2008]; S210A (experimental studies are carried out using protease deficient mutant) [Jiang 2008]; D232V (the mutation causes a stimulation of proteolytic activity) [Sobiecka-Szkatula 2010]; I228D (the mutation does not markedly affect the proteolytic activity of HtrA) [Sobiecka-Szkatula 2010]; I238N (the proteolytic activity of the mutant enzyme is undetectable) [Sobiecka-Szkatula 2010]; L229N (the proteolytic activity of the mutant enzyme is undetectable) [Sobiecka-Szkatula 2010]; deletion of region D232 abolishes the activity [Sobiecka-Szkatula 2010]; N235I (the proteolytic activity of the mutant enzyme is undetectable) [Sobiecka-Szkatula 2010]; S210A (proteolytically inactive, the mutant does not show significant changes of the secondary structure at the temperature range 20-45°C) [Sobiecka-Szkatula 2009]
Variants in Escherichia coli: S210A (the mutant lacks protease activity but retains chaperone activity) [Ono 2009]; S210A (proteolytic activity-null mutant) [Shen 2009]; S210A (proteolytically inactive mutant) [Iwanczyk 2011]; S236A (inactive mutant) [Hoy 2012]; D52A (mutation within LA loop. Mutation has no impact on the proteolytic activity of HtrA) [Figaj 2014]; D53A (mutation within LA loop. Mutation has no impact on the proteolytic activity of HtrA) [Figaj 2014]; F46Y (mutation within LA loop. Mutant displays increased activity with substrate beta-casein) [Figaj 2014]; F49Y/F50Y (mutation within LA loop. Mutant displays increased activity with substrate beta-casein) [Figaj 2014]; F50W/S210A (catalytically inactive mutant) [Figaj 2014]; F56S (mutation within LA loop. Mutation has no impact on the proteolytic activity of HtrA) [Figaj 2014]; F63Y (mutation within LA loop. Mutant displays increased activity with substrate beta-casein) [Figaj 2014]; F68Y (mutation within LA loop. Mutant displays increased activity with substrate beta-casein) [Figaj 2014]; P43G (mutation within LA loop. At 20 °C the activities of are similar to wild-type, whereas at higher temperatures of 35 or 45 °C the mutant shows a higher activity) [Figaj 2014]; Q47L (mutation within LA loop. Mutant displays increased activity with substrate beta-casein) [Figaj 2014]; Q64A (mutation within LA loop. Mutation has no impact on the proteolytic activity of HtrA) [Figaj 2014]; Q64I (mutation within LA loop. Mutation has no impact on the proteolytic activity of HtrA) [Figaj 2014]; Q70A (mutation within LA loop. Mutant displays increased activity with substrate beta-casein) [Figaj 2014]; R44A (mutation within LA loop. Mutation leads to dramatic autocleavage of the protein, occurring both within cells and during their preparation) [Figaj 2014]; R44A/F50W/S210A (catalytically inactive mutant) [Figaj 2014]; S54A (mutation within LA loop. Mutation has no impact on the proteolytic activity of HtrA) [Figaj 2014]; D221A mutant displays reduced peptide Tyr-Tyr-Phe-stimulated cleavage activity [deRegt 2015]; D221A/H198P mutant displays more than 65% of peptide Tyr-Tyr-Phe-stimulated cleavage activity of mutant H198P [deRegt 2015]; F220A mutant has almost no cleavage activity [deRegt 2015]; F234A mutagenic analysis of allosteric activation, less than 2% of peptide Tyr-Tyr-Phe-stimulated wild-type activity [deRegt 2015]; H198P mutation stabilizes active DegS and increases the proteolytic activity of otherwise wild-type DegSabout 6-fold under assay conditions [deRegt 2015]
Variants in Escherichia coli: I179A mutant displays reduced peptide Tyr-Tyr-Phe-stimulated cleavage activity [deRegt 2015]; I179A/H198P D221A mutant displays more than 65% of peptide Tyr-Tyr-Phe-stimulated cleavage activity of mutant H198P [deRegt 2015]; I232A mutagenic analysis of allosteric activation, less than 2% of peptide Tyr-Tyr-Phe-stimulated wild-type activity [deRegt 2015]; L164A mutagenic analysis of allosteric activation, less than 2% of peptide Tyr-Tyr-Phe-stimulated wild-type activity [deRegt 2015]; N197A mutagenic analysis of allosteric activation, less than 2% of peptide Tyr-Tyr-Phe-stimulated wild-type activity [deRegt 2015]; P161A mutagenic analysis of allosteric activation, less than 2% of peptide Tyr-Tyr-Phe-stimulated wild-type activity [deRegt 2015]; Q187A mutant displays reduced peptide Tyr-Tyr-Phe-stimulated cleavage activity [deRegt 2015]; Q187A/H198P mutant displays more than 65% of peptide Tyr-Tyr-Phe-stimulated cleavage activity of mutant H198P [deRegt 2015]; Q191A mutagenic analysis of allosteric activation, less than 2% of peptide Tyr-Tyr-Phe-stimulated wild-type activity [deRegt 2015]; R178A mutant has almost no cleavage activity [deRegt 2015]; R178A/H198P 9-24% of wild-type activity [deRegt 2015]; T167V mutagenic analysis of allosteric activation, less than 2% of peptide Tyr-Tyr-Phe-stimulated wild-type activity [deRegt 2015]; T169A mutagenic analysis of allosteric activation, less than 2% of peptide Tyr-Tyr-Phe-stimulated wild-type activity [deRegt 2015]; Y162A mutagenic analysis of allosteric activation, less than 2% of peptide Tyr-Tyr-Phe-stimulated wild-type activity [deRegt 2015]

References:
[Swamy 1983] Swamy, K.H.; Chung, C.H.; Goldberg, A.L. Isolation and characterization of protease do from Escherichia coli, a large serine protease containing multiple subunits (1983), Arch. Biochem. Biophys., 224, 543-554.
[Skorko-Glonek 2003] Skorko-Glonek, J.; Zurawa, D.; Tanfani, F.; Scire, A.; Wawrzynow, A.; Narkiewicz, J.; Bertoli, E.; Lipinska, B. The N-terminal region of HtrA heat shock protease from Escherichia coli is essential for stabilization of HtrA primary structure and maintaining of its oligomeric structure (2003), Biochim. Biophys. Acta, 1649, 171-182.
[Cavard 1995] Cavard, D. Role of DegP protease on levels of various forms of colicin A lysis protein (1995), FEMS Microbiol. Lett., 125, 173-178.
[Skorko-Glonek 1995a] Skorko-Glonek, J.; Wawrzynow, A.; Krzewski, K.; Kurpierz, K.; Lipinska, B. Site-directed mutagenesis of the HtrA (DegP) serine protease, whose proteolytic activity is indispensable for Escherichia coli survival at elevated temperatures (1995), Gene, 163, 47-52.
[Strauch 1989] Strauch, K.L.; Johnson, K.; Beckwith, J. Characterization of degP, a gene required for proteolysis in the cell envelope and essential for growth of Escherichia coli at high temperature (1989), J. Bacteriol., 171, 2689-2696.
[Lipinska 1990] Lipinska, B.; Zylicz, M.; Georgopoulos, C. The HtrA (DegP) protein, essential for Escherichia coli survival at high temperatures, is an endopeptidase (1990), J. Bacteriol., 172, 1791-1797.
[Kolmar 1996] Kolmar, H.; Waller, P.R.; Sauer, R.T. The DegP and DegQ periplasmic endoproteases of Escherichia coli: specificity for cleavage sites and substrate conformation (1996), J. Bacteriol., 178, 5925-5929.
[Jones 2002] Jones, C.H.; Dexter, P.; Evans, A.K.; Liu, C.; Hultgren, S.J.; Hruby, D.E. Escherichia coli DegP protease cleaves between paired hydrophobic residues in a natural substrate: the PapA pilin (2002), J. Bacteriol., 184, 5762-5771.
[Skorko-Glonek 1995b] Skorko-Glonek, J.; Krzewski, K.; Lipinska, B.; Bertoli, E.; Tanfani, F. Comparison of the structure of wild-type HtrA heat shock protease and mutant HtrA proteins. A Fourier transform infrared spectroscopic study (1995), J. Biol. Chem., 270, 11140-11146.
[Skorko-Glonek 1997] Skorko-Glonek, J.; Lipinska, B.; Krzewski, K.; Zolese, G.; Bertoli, E.; Tanfani, F. HtrA heat shock protease interacts with phospholipid membranes and undergoes conformational changes (1997), J. Biol. Chem., 272, 8974-8982.
[Spiers 2002] Spiers, A.; Lamb, H.K.; Cocklin, S.; Wheeler, K.A.; Budworth, J.; Dodds, A.L.; Pallen, M.J.; Maskell, D.J.; Charles, I.G.; Hawkins, A.R. PDZ domains facilitate binding of high temperature requirement protease A (HtrA) and tail-specific protease (Tsp) to heterologous substrates through recognition of the small stable RNA A (ssrA)-encoded peptide (2002), J. Biol. Chem., 277, 39443-39449.
[Kim 1999] Kim, K.I.; Park, S.C.; Kang, S.H.; Cheong, G.W.; Chung, C.H. Selective degradation of unfolded proteins by the self-compartmentalizing HtrA protease, a periplasmic heat shock protein in Escherichia coli (1999), J. Mol. Biol., 294, 1363-1374.
[Clausen 2002] Clausen, T.; Southan, C.; Ehrmann, M. The HtrA family of proteases: implications for protein composition and cell fate (2002), Mol. Cell, 10, 443-455.
[Laskowska 1996] Laskowska, E.; Kuczynska-Wisnik, D.; Skorko-Glonek, J.; Taylor, A. Degradation by proteases Lon, Clp and HtrA, of Escherichia coli proteins aggregated in vivo by heat shock; HtrA protease action in vivo and in vitro (1996), Mol. Microbiol., 22, 555-571.
[Pallen 1997] Pallen, M.J.; Wren, B.W. The HtrA family of serine proteases (1997), Mol. Microbiol., 26, 209-221.
[Sassoon 1999] Sassoon, N.; Arie, J.P.; Betton, J.M. PDZ domains determine the native oligomeric structure of the DegP (HtrA) protease (1999), Mol. Microbiol., 33, 583-589.
[Krojer 2002] Krojer, T.; Garrido-Franco, M.; Huber, R.; Ehrmann, M.; Clausen, T. Crystal structure of DegP (HtrA) reveals a new protease-chaperone machine (2002), Nature, 416, 455-459.
[Day 2002] Day, C.L.; Hinds, M.G. HtrA-a renaissance protein (2002), Structure, 10, 737-739.
[Brøndsted 2005] Brøndsted, L.; Andersen, M.T.; Parker, M.; Jorgensen, K.; Ingmer, H. The HtrA protease of Campylobacter jejuni is required for heat and oxygen tolerance and for optimal interaction with human epithelial cells (2005), Appl. Environ. Microbiol., 71, 3205-3212.
[Seol 1991] Seol, J.H.; Woo, S.K.; Jung, E.M.; Yoo, S.J.; Lee, C.S.; Kim, K.J.; Tanaka, K.; Ichihara, A.; Ha, D.B.; Chung, C.H. Protease Do is essential for survival of Escherichia coli at high temperatures: its identity with the htrA gene product (1991), Biochem. Biophys. Res. Commun., 176, 730-736.
[Zhang 2004] Zhang, X.; Chang, Z Temperature dependent protease activity and structural properties of human HtrA2 protease (2004), Biochemistry (Moscow), 69, 687-692.
[Forns 2005] Forns, N.; Juarez, A.; Madrid, C. Osmoregulation of the HtrA (DegP) protease of Escherichia coli: An Hha–H-NS complex represses HtrA expression at low osmolarity (2005), FEMS Microbiol. Lett., 251, 75-80.
[Sebert 2005] Sebert, M.E.; Patel, K.P.; Plotnick, M.; Weiser, J.N. Pneumococcal HtrA protease mediates inhibition of competence by the CiaRH two-component signaling system (2005), J. Bacteriol., 187, 3969-3979.
[Gupta 2004] Gupta, S.; Singh, R.; Datta, P.; Zhang, Z.; Orr, C.; Lu, Z.; Dubois, G.; Zervos, A.S.; Meisler, M.H.; Srinivasula, S.M.; Fernandes-Alnemri, T.; Alnemri, E.S. The C-terminal tail of presenelin regulates Omi/HtrA2 protease activity (2004), J. Biol. Chem., 279, 45844-45854.
[Meltzer 2008] Meltzer, M.; Hasenbein, S.; Hauske, P.; Kucz, N.; Merdanovic, M.; Grau, S.; Beil, A.; Jones, D.; Krojer, T.; Clausen, T.; Ehrmann, M.; Kaiser, M. Allosteric activation of HtrA protease DegP by stress signals during bacterial protein quality control (2008), Angew. Chem. Int. Ed. Engl., 47, 1332-1334.
[Skorko-Glonek 2008] Skorko-Glonek, J.; Sobiecka-Szkatula, A.; Narkiewicz, J.; Lipinska, B. The proteolytic activity of the HtrA (DegP) protein from Escherichia coli at low temperatures (2008), Microbiology, 154, 3649-3658.
[Krojer 2008] Krojer, T.; Sawa, J.; Schaefer, E.; Saibil, H.R.; Ehrmann, M.; Clausen, T. Structural basis for the regulated protease and chaperone function of DegP (2008), Nature, 453, 885-890.
[Jiang 2008] Jiang, J.; Zhang, X.; Chen, Y.; Wu, Y.; Zhou, Z.H.; Chang, Z.; Sui, S.F. Activation of DegP chaperone-protease via formation of large cage-like oligomers upon binding to substrate proteins (2008), Proc. Natl. Acad. Sci. USA, 105, 11939-11944.
[Sobiecka-Szkatula 2010] Sobiecka-Szkatula, A.; Gieldon, A.; Scire, A.; Tanfani, F.; Figaj, D.; Koper, T.; Ciarkowski, J.; Lipinska, B.; Skorko-Glonek, J. The role of the L2 loop in the regulation and maintaining the proteolytic activity of HtrA (DegP) protein from Escherichia coli (2010), Arch. Biochem. Biophys., 500, 123-130.
[Sobiecka-Szkatula 2009] Sobiecka-Szkatula, A.; Polit, A.; Scire, A.; Gieldon, A.; Tanfani, F.; Szkarlat, Z.; Ciarkowski, J.; Zurawa-Janicka, D.; Skorko-Glonek, J.; Lipinska, B. Temperature-induced conformational changes within the regulatory loops L1-L2-LA of the HtrA heat-shock protease from Escherichia coli (2009), Biochim. Biophys. Acta, 1794, 1573-1582.
[Hauske 2009] Hauske, P.; Meltzer, M.; Ottmann, C.; Krojer, T.; Clausen, T.; Ehrmann, M.; Kaiser, M. Selectivity profiling of DegP substrates and inhibitors (2009), Bioorg. Med. Chem., 17, 2920-2924.
[Ono 2009] Ono, K.; Kutsukake, K.; Abo, T. Suppression by enhanced RpoE activity of the temperature-sensitive phenotype of a degP ssrA double mutant in Escherichia coli (2009), Genes Genet. Syst., 84, 15-24.
[Shen 2009] Shen, Q.T.; Bai, X.C.; Chang, L.F.; Wu, Y.; Wang, H.W.; Sui, S.F. Bowl-shaped oligomeric structures on membranes as DegP’s new functional forms in protein quality control (2009), Proc. Natl. Acad. Sci. USA, 106, 4858-4863.
[Meltzer 2009] Meltzer, M.; Hasenbein, S.; Mamant, N.; Merdanovic, M.; Poepsel, S.; Hauske, P.; Kaiser, M.; Huber, R.; Krojer, T.; Clausen, T.; Ehrmann, M. Structure, function and regulation of the conserved serine proteases DegP and DegS of Escherichia coli (2009), Res. Microbiol., 160, 660-666.
[Clausen 2011] Clausen, T.; Kaiser, M.; Huber, R.; Ehrmann, M. HTRA proteases: regulated proteolysis in protein quality control (2011), Nat. Rev. Mol. Cell Biol., 12, 152-162.
[Iwanczyk 2011] Iwanczyk, J.; Leong, V.; Ortega, J. Factors defining the functional oligomeric state of Escherichia coli DegP protease (2011), PLoS ONE, 6, e18944.
[Ge 2014] Ge, X.; Wang, R.; Ma, J.; Liu, Y.; Ezemaduka, A.N.; Chen, P.R.; Fu, X.; Chang, Z. DegP primarily functions as a protease for the biogenesis of beta-barrel outer membrane proteins in the Gram-negative bacterium Escherichia coli (2014), FEBS J., 281, 1226-1240.
[Hoy 2012] Hoy, B.; Geppert, T.; Boehm, M.; Reisen, F.; Plattner, P.; Gadermaier, G.; Sewald, N.; Ferreira, F.; Briza, P.; Schneider, G.; Backert, S.; Wessler, S. Distinct roles of secreted HtrA proteases from gram-negative pathogens in cleaving the junctional protein and tumor suppressor E-cadherin (2012), J. Biol. Chem., 287, 10115-10120.
[Figaj 2014] Figaj, D.; Gieldon, A.; Polit, A.; Sobiecka-Szkatula, A.; Koper, T.; Denkiewicz, M.; Banecki, B.; Lesner, A.; Ciarkowski, J.; Lipinska, B.; Skorko-Glonek, J. The LA loop as an important regulatory element of the HtrA (DegP) protease from Escherichia coli: structural and functional studies (2014), J. Biol. Chem., 289, 15880-15893.
[deRegt 2015] deRegt, A.; Kim, S.; Sohn, J.; Grant, R.; Baker, T.; Sauer, R. A conserved activation cluster is required for allosteric communication in HtrA-family proteases (2015), Structure, 23, 517-526.